ModelSEED model template for Gram-negative bacteria, version 7. Each reaction is followed by the functional roles that bring it into a model.

H2O + NADP + Lysopine <=> NADPH + Pyruvate + L-Lysine + H+ (rxn00314; conditional)
H2O + O2 + L-Lysine => NH3 + H2O2 + 2-Oxo-6-aminocaproate (rxn00310; conditional)
2-Oxo-6-aminocaproate => H2O + H+ + delta1-Piperideine-2-carboxylate (rxn02916; spontaneous)
NAD + L-Pipecolate <=> NADH + 2 H+ + delta1-Piperideine-2-carboxylate (rxn01578; conditional)
  requires: Delta 1-piperideine-2-carboxylate reductase (EC 1.5.1.21)
NADP + L-Pipecolate <=> NADPH + 2 H+ + delta1-Piperideine-2-carboxylate (rxn01579; conditional)
  requires: Delta 1-piperideine-2-carboxylate reductase (EC 1.5.1.21)
H2O + NAD + Saccharopine <=> NADH + 2-Oxoglutarate + L-Lysine + H+ (rxn00510; conditional)
  requires: Saccharopine dehydrogenase [NAD+, L-lysine-forming] (EC 1.5.1.7) OR saccharopine dehydrogenase( EC:1.5.1.7 )
NADPH + O2 + L-Lysine => H2O + NADP + N6-Hydroxy-L-lysine (rxn00311; conditional)
  requires: Siderophore [Alcaligin] biosynthetic enzyme (EC 1.14.13.59) OR Siderophore [Alcaligin-like] biosynthetic enzyme (EC 1.14.13.59) OR L-lysine 6-monooxygenase [NADPH] (EC 1.14.13.59), aerobactin biosynthesis protein IucD OR L-lysine 6-monooxygenase OR Siderophore biosynthesis protein, monooxygenase
Acetyl-CoA + N6-Hydroxy-L-lysine => CoA + N6-Acetyl-N6-hydroxylysine (rxn02266; conditional)
  requires: Siderophore synthetase small component, acetyltransferase AND N6-hydroxylysine O-acetyltransferase (EC 2.3.1.102), aerobactin biosynthesis protein IucB
ATP + Citrate + N6-Acetyl-N6-hydroxylysine => PPi + AMP + 2 H+ + N1-citryl-N6-acetyl-N6-hydroxy-L-lysine (rxn39999; conditional)
  requires: N(2)-citryl-N(6)-acetyl-N(6)-hydroxylysine synthase (EC 6.3.2.38), aerobactin biosynthesis protein IucA
ATP + N6-Acetyl-N6-hydroxylysine + N1-citryl-N6-acetyl-N6-hydroxy-L-lysine => PPi + AMP + 2 H+ + Aerobactin (rxn40000; conditional)
  requires: Aerobactin synthase (EC 6.3.2.39), aerobactin biosynthesis protein IucC
H2O + NADP + Saccharopine <=> NADPH + 2-Oxoglutarate + L-Lysine + H+ (rxn00511; conditional)
  requires: Lysine ketoglutarate reductase (EC 1.5.1.8) (LOR) (LKR)
O2 + L-Lysine => H2O + CO2 + 5-Aminopentanamide (rxn00312; conditional)
  requires: Lysine 2-monooxygenase (EC 1.13.12.2)
H2O + 5-Aminopentanamide => NH3 + 5-Aminopentanoate (rxn01630; conditional)
  requires: 5-aminopentanamidase (EC 3.5.1.30)
2-Oxoglutarate + 5-Aminopentanoate <=> L-Glutamate + 5-Oxopentanoate (rxn01631; conditional)
  requires: 5-aminovalerate aminotransferase (EC 2.6.1.48)
H2O + NAD + 5-Oxopentanoate => NADH + 2 H+ + Glutarate (rxn01729; conditional)
  requires: Glutarate-semialdehyde dehydrogenase (EC 1.2.1.20) OR (Aldehyde dehydrogenase AND putative aldehyde dehydrogenase AND NAD-dependent aldehyde dehydrogenase AND aldehyde dehydrogenase family protein)
ATP + CoA + H+ + Glutarate => ADP + Phosphate + Glutaryl-CoA (rxn01730; conditional)
  requires: glutarate---CoA ligase (EC 6.2.1.6)
NAD + (S)-3-Hydroxybutyryl-CoA <=> NADH + H+ + Acetoacetyl-CoA (rxn01451; conditional)
  requires: Enoyl-CoA hydratase (EC 4.2.1.17) OR 3-hydroxyacyl-CoA dehydrogenase (EC 1.1.1.35) OR 3-hydroxyacyl-CoA dehydrogenase [fadN-fadA-fadE operon] (EC 1.1.1.35)
Butyrate + Acetoacetyl-CoA => Butyryl-CoA + Acetoacetate (rxn00994; conditional)
  requires: Butyrate-acetoacetate CoA-transferase subunit A (EC 2.8.3.9) OR Butyrate-acetoacetate CoA-transferase subunit B (EC 2.8.3.9) OR Acyl-CoA:acetate CoA-transferase, alpha subunit (EC 2.8.3.8) OR Acyl-CoA:acetate CoA-transferase, beta subunit (EC 2.8.3.8)
H2O + NAD + Saccharopine <=> NADH + L-Glutamate + H+ + 2-Aminoadipate 6-semialdehyde (rxn01662; conditional)
  requires: Saccharopine dehydrogenase (EC 1.5.1.9)
H2O + NAD + 2-Aminoadipate 6-semialdehyde => NADH + 2 H+ + L-2-Aminoadipate (rxn02226; conditional)
  requires: L-aminoadipate-semialdehyde dehydrogenase small subunit (EC 1.2.1.31) AND L-aminoadipate-semialdehyde dehydrogenase large subunit (EC 1.2.1.31)
2-Oxoglutarate + L-2-Aminoadipate <=> L-Glutamate + 2-Oxoadipate (rxn01423; conditional)
  requires: Alpha-aminoadipate aminotransferase (EC 2.6.1.39)
H2O + NADP + Saccharopine <=> NADPH + L-Glutamate + H+ + 2-Aminoadipate 6-semialdehyde (rxn01663; conditional)
  requires: Saccharopine dehydrogenase [NADP , L-glutamate-forming] (EC 1.5.1.10)
H2O + NADP + 2-Aminoadipate 6-semialdehyde => NADPH + 2 H+ + L-2-Aminoadipate (rxn02227; conditional)
  requires: L-aminoadipate-semialdehyde dehydrogenase small subunit (EC 1.2.1.31) AND L-aminoadipate-semialdehyde dehydrogenase large subunit (EC 1.2.1.31)
L-3-Aminobutyryl-CoA <=> NH3 + H+ + Crotonyl-CoA (rxn02170; conditional)
NADH + H+ + Crotonyl-CoA => NAD + Butyryl-CoA (rxn00868; conditional)
  requires: Enoyl-[acyl-carrier-protein] reductase [NADH] (EC 1.3.1.9), FabV => refractory to triclosan
H2O + NAD + 4-Trimethylammoniobutanal <=> NADH + 2 H+ + gamma-butyrobetaine (rxn02350; conditional)
O2 + 2-Oxoglutarate + gamma-butyrobetaine => CO2 + Succinate + Carnitine (rxn01727; conditional)
Glycine + 4-Trimethylammoniobutanal <=> 3-Hydroxy-N6,N6,N6-trimethyl-L-lysine (rxn02351; conditional)
GTP + 5-Hydroxylysine => GDP + 5-Phosphonooxy-L-lysine (rxn02422; conditional)
UDP-galactose + 5-Hydroxylysine <=> UDP + Procollagen 5-(D-galactosyl)-L-lysine (rxn02423; conditional)
S-Adenosyl-L-methionine + Protein lysine <=> S-Adenosyl-homocysteine + H+ + Protein N6-methyl-L-lysine (rxn06515; conditional)
S-Adenosyl-L-methionine + Protein N6-methyl-L-lysine <=> S-Adenosyl-homocysteine + H+ + Protein N6,N6-dimethyl-L-lysine (rxn06804; conditional)
S-Adenosyl-L-methionine + Protein N6,N6-dimethyl-L-lysine <=> S-Adenosyl-homocysteine + Protein N6,N6,N6-trimethyl-L-lysine (rxn06805; conditional)
Acetyl-CoA + L-Lysine => CoA + H+ + N6-Acetyl-L-lysine (rxn00316; conditional)
H2O + N6-Acetyl-L-lysine <=> Acetate + L-Lysine (rxn00318; conditional)
L-Lysine <=> D-Lysine (rxn00320; conditional)
D-Lysine <=> 2,5-Diaminohexanoate (rxn02045; conditional)
H2O + NAD + 2,5-Diaminohexanoate <=> NADH + NH3 + H+ + 2-Amino-5-oxohexanoate (rxn03204; conditional)
H2O + NADP + 2,5-Diaminohexanoate <=> NADPH + NH3 + H+ + 2-Amino-5-oxohexanoate (rxn03205; conditional)
L-Lysine <=> L-beta-Lysine (rxn00321; conditional)
  requires: Lysine 2,3-aminomutase (EC 5.4.3.2)
L-beta-Lysine <=> (3S,5S)-3,5-Diaminocaproate (rxn02344; conditional)
  requires: L-beta-lysine 5,6-aminomutase alpha subunit (EC 5.4.3.3) AND L-beta-lysine 5,6-aminomutase beta subunit (EC 5.4.3.3)
H2O + NAD + (3S,5S)-3,5-Diaminocaproate <=> NADH + NH3 + H+ + (S)-5-Amino-3-oxohexanoate (rxn02403; conditional)
L-Lysine + H+ => CO2 + Cadaverine (rxn00322; conditional)
  requires: Lysine decarboxylase, inducible (EC 4.1.1.18) OR Lysine decarboxylase 2, constitutive (EC 4.1.1.18) OR lysine decarboxylase (EC 4.1.1.18)
L-Lysine + Acetylphosphate => Phosphate + H+ + N6-Acetyl-L-lysine (rxn01186; conditional)
2-Oxoglutarate + N6-Acetyl-L-lysine <=> L-Glutamate + 2-Oxo-6-acetamidocaproate (rxn02830; conditional)
NADH + CO2 + H+ + 5-Acetamidopentanoate <=> H2O + NAD + 2-Oxo-6-acetamidocaproate (rxn02893; gapfilling)
H2O + 5-Acetamidopentanoate <=> Acetate + 5-Aminopentanoate (rxn01632; conditional)
H2O + 2-Oxo-6-acetamidocaproate <=> Acetate + 2-Oxo-6-aminocaproate (rxn02915; conditional)
O2 + L-Pipecolate => H2O2 + H+ + delta1-Piperideine-6-L-carboxylate (rxn01580; conditional)
  requires: L-pipecolate oxidase (1.5.3.7)
FAD + L-Pipecolate <=> delta1-Piperideine-6-L-carboxylate + FADH2 (rxn01581; conditional)
  requires: L-pipecolate dehydrogenase (EC 1.5.99.3)
O2 + 2-Oxoglutarate + N6,N6,N6-Trimethyl-L-lysine => CO2 + Succinate + 3-Hydroxy-N6,N6,N6-trimethyl-L-lysine (rxn02469; conditional)

These steps belong to the pathway Lysine degradation.